Curated chemical-gene interactions, Comparative Toxicogenomics Database
Organism: Plecoglossus altivelis

The compound results in decreased expression of protein:
- APOA1B, BCKDHA, HAAO, MAT1A, NDRG1, PGM1, TF, URAD (PMID 21667247)

The compound results in increased expression of protein:
- ALDH8A1, ALDH9A1A.1, CAHZ, MDH1, PAH, RPLP0, UQCRC1 (PMID 21667247)

The compound results in decreased expression of mRNA:
- APOA1B, BHMT, TF, URAD (PMID 21667247)

The compound results in increased expression of mRNA:
- RPLP0 (PMID 21667247)

Compound: Cadmium Chloride (MeSH D019256)
